EC 3.4.22.59: caspase-6 (BRENDA) (part 1 of 3)
Reaction: strict requirement for Asp at position P1 and has a preferred cleavage sequence of Val-Glu-His-Asp-/-
Class: Hydrolases > Acting on peptide bonds (peptidases) > Cysteine endopeptidases
Synonyms: apoptotic protease Mch-2, C14.005, Cas6, Casp-6, Casp.6, Casp6, caspase 6, caspase-6, caspase-6A, caspase-6B, Csp-6, Csp6, MCH2, VEIDase

Strausberg R.L.; Feingold E.A.; Grouse L.H.; Derge J.G.; et al. Generation and initial analysis of more than 15,000 full-length human and mouse cDNA sequences (2002), Proc. Natl. Acad. Sci. USA, 99, 16899-16903.
Organisms: Homo sapiens
Protein: CASP6 (P55212)
Source tissue: lung

Srinivasula, S.M.; Fernandes-Alnemri, T.; Zangrilli, J.; Robertson, N.; Armstrong, R.C.; Wang, L.; Trapani, J.A.; Tomaselli, K.J.; Litwack, G.; Alnemri E.S. The Ced-3/interleukin 1beta converting enzyme-like homolog Mch6 and the lamin-cleaving enzyme Mch2alpha are substrates for the apoptotic mediator CPP32 (1996), J. Biol. Chem., 271, 27099-27106.
Organisms: Homo sapiens
Protein: CASP6 (P55212)
Source tissue: lymphocyte

Nakajima, K.; Takahashi, A.; Yaoita, Y. Structure, expression, and function of the Xenopus laevis caspase family (2000), J. Biol. Chem., 275, 10484-10491.
Organisms: Xenopus laevis

Garcia-Calvo, M.; Peterson, E.P.; Leiting, B.; Ruel, R.; Nicholson, D.W.; Thornberry, N.A. Inhibition of human caspases by peptide-based and macromolecular inhibitors (1998), J. Biol. Chem., 273, 32608-32613.
Organisms: Homo sapiens
Inhibitors (-): acetyl-AEVD-aldehyde; acetyl-DEVD-aldehyde; acetyl-IETD-aldehyde; acetyl-WEHD-aldehyde; benzyloxycarbonyl-VAD-fluoromethylketone (t1/2 at 0.001 mM is 98 s); KI-value above 0.01 mM for acetyl-YVAD-aldehyde
Ki: 0.0000056 mM for acetyl-IETD-aldehyde (pH 7.5, 25°C); 0.000031 mM for acetyl-DEVD-aldehyde (pH 7.5, 25°C); 0.000052 mM for acetyl-AEVD-aldehyde (pH 7.5, 25°C); 0.0013 mM for cowpox serpin CrmA (pH 7.5, 25°C); 0.003 mM for acetyl-WEHD-aldehyde (pH 7.5, 25°C)

Garcia-Calvo, M.; Peterson, E.P.; Rasper, D.M.; Vaillancourt, J.P.; Zamboni, R.; Nicholson, D.W.; Thornberry, N.A. Purification and catalytic properties of human caspase family members (1999), Cell Death Differ., 6, 362-369.
Organisms: Homo sapiens
Substrates and products: acetyl-VEHD-7-amido-4-methylcoumarin + H2O -> acetyl-VEHD + 7-amino-4-methylcoumarin (VEHD is the optimal tetrapeptide recognition motif)
KM: 0.17 mM for acetyl-VEHD-7-amido-4-methylcoumarin (pH 7.0 or pH 7.5)
pH optimum: 7-7.5 (reaction with acetyl-VEHD-7-amido-4-methylcoumarin)

Chang, H.Y.; Yang, X. Proteases from cell suicide: functions and regulation of caspases (2000), Microbiol. Mol. Biol. Rev., 64, 821-846.
Organisms: Homo sapiens
Substrates and products: the preferred cleavage sequence is VEHD-/-; products: (not stated)

Thornberry, N.A.; Rano, T.A.; Peterson, E.P.; et al. A combinatorial approach defines specificities of members of the caspase family and granzyme B. Functional relationships established for key mediators of apoptosis (1997), J. Biol. Chem., 272, 17907-17911.
Organisms: Homo sapiens
Natural substrates and products: lamin A + H2O -> ? (cleavage site is VEID-/-)
Substrates and products: the preferred cleavage sequence is VEHD-/-
Post-translational modification: proteolytic modification (the activation site is TEVD-/- (P4,P3,P2,P1))

van de Craen, M.; Berx, G.; van den Brande, I.; Fiers, W.; Declercq, W.; Vandenabeele, P. Proteolytic cleavage of beta-catenin by caspases: an in vitro analysis (1999), FEBS Lett., 458, 167-170.
Organisms: Mus musculus
Natural substrates and products: beta-catenin + H2O -> ? (processing of beta-catenin, production of a 70000 Da fragment)
Substrates and products: beta-catenin + H2O -> ?

Fernandes-Alnemri, T.; Litwack, G.; Alnemri, E.S. Mch2, a new member of the apoptotic Ced-3/Ice cysteine protease gene family (1995), Cancer Res., 55, 2737-2742.
Organisms: Homo sapiens
Protein: CASP6 (P55212)
Natural substrates and products: poly(ADP-ribose)polymerase + H2O -> ? (the enzyme may participate in poly(ADP-ribose)polymerase cleavage observed during apoptosis)
Substrates and products: DEVD-7-amido-4-methylcoumarin + H2O -> DEVD + 7-amino-4-methylcoumarin; Mch2alpha but not Mch2beta possesses protease activity; poly(ADP-ribose)polymerase + H2O -> ?
Source tissue: JURKAT cell; T-cell
Molecular weight: Mch2alpha transcript encodes the full-length Mch2, whereas the Mch2beta transcript encodes a shorter Mch2 isoform, probably as a result of alternative slicing

van de Craen, M.; Vandenabeele, P.; Declercq, W.; van den Brande, I.; van Loo, G.; Molemans, F.; Schotte, P.; van Criekinge, W.; Beyaert, R.; Fiers, W. Characterization of seven murine caspase family members (1997), FEBS Lett., 403, 61-69.
Organisms: Mus musculus
Protein: Casp6 (O08738)
Natural substrates and products: overexpression induces apoptosis
Source tissue: brain (low activity); heart; kidney; liver; lung; skeletal muscle (low activity); spleen; testis

Cowling, V.; Downward, J. Caspase-6 is the direct activator of caspase-8 in the cytochrome c-induced apoptosis pathway: absolute requirement for removal of caspase-6 prodomain (2002), Cell Death Differ., 9, 1046-1056.
Organisms: Homo sapiens
Natural substrates and products: pro-caspase-8 + H2O -> ? (caspase-6 is the major activator of caspase-8 in the cytochrome c-induced apoptosis pathway. Caspase-8 precursor is initially cleaved between the p18 and p10 domains resulting in fragments of 42000 Da and 10000 Da. The 42000 Da fragment is further cleaved resulting in fragments of 25000 Da and 18000 Da)
Substrates and products: pro-caspase-8 + H2O -> ? (caspase-8 precursor is initially cleaved between the p18 and p10 domains resulting in fragments of 42000 Da and 10000 Da. The 42000 Da fragment is further cleaved resulting in fragments of 25000 Da and 18000 Da)
Localisation: soluble
Source tissue: JURKAT E-6.1 cell (leukemic T cell line)
Post-translational modification: proteolytic modification (caspase-6 is inactive until the short 23 amino acid prodomain is removed)

Eleouet, J.F.; Slee, E.A.; Saurini, F.; Castagne, N.; Poncet, D.; Garrido, C.; Solary, E.; Martin, S.J. The viral nucleocapsid protein of transmissible gastroenteritis coronavirus (TGEV) is cleaved by caspase-6 and -7 during TGEV-induced apoptosis (2000), J. Virol., 74, 3975-3983.
Organisms: Homo sapiens
Natural substrates and products: viral nucleocapsid protein of transmissible gastroenteritis coronovirus + H2O -> ? (cleavage site VVPD359-/-. Destruction of viral protein by the host cell death machinery)
Substrates and products: viral nucleocapsid protein of transmissible gastroenteritis coronovirus + H2O -> ? (cleavage site VVPD359-/-)
Source tissue: HRT-18 cell
Post-translational modification: proteolytic modification (viral nucleocapsid protein of transmissible gastroenteritis coronavirus triggers the processing of procaspase 6 in human rectal tumor cell line HRT18jap1)

Galande, S.; Dickinson, L.A.; Mian, I.S.; Sikorska, M.; Kohwi-Shigematsu, T. SATB1 cleavage by caspase 6 disrupts PDZ domain-mediated dimerization, causing detachment from chromatin early in T-cell apoptosis (2001), Mol. Cell. Biol., 21, 5591-5604.
Organisms: Homo sapiens
Natural substrates and products: SATB1 + H2O -> ? (cleavage disrupts PDZ domain-mediated dimerization, causing detachment from chromatin early in T-cell apoptosis)
Substrates and products: SATB1 + H2O -> ? (specifically cleaves at amino acid position 254 to produce a 65000 Da major fragment containing both a base-unpairing region (BUR)-binding domain and a homeodomain. This cleavage separates the DNA-binding domains from amino acids 90 to 204, a region which is a dimerization domain. The resulting SATB1 monomer loses its BUR-binding activity)
Source tissue: JURKAT cell

Mahoney, J.A.; Odin, J.A.; White, S.M.; Shaffer, D.; Koff, A.; Casciola-Rosen, L.; Rosen, A. The human homologue of the yeast polyubiquitination factor Ufd2p is cleaved by caspase 6 and granzyme B during apoptosis (2002), Biochem. J., 361, 587-595.
Organisms: Homo sapiens
Natural substrates and products: Ufd2p + H2O -> ? (cleavage of polyubiquitination factor Ufd2p at Asp123 within the putative regulatory N-terminal domain might have important functional consequences within the apoptotic cascade)
Substrates and products: Ufd2p + H2O -> ? (polyubiquitination factor Ufd2p is cleaved at Asp123)

Nyormoi, O.; Wang, Z.; Doan, D.; Ruiz, M.; McConkey, D.; Bar-Eli, M. Transcription factor AP-2alpha is preferentially cleaved by caspase 6 and degraded by proteasome during tumor necrosis factor alpha-induced apoptosis in breast cancer cells (2001), Mol. Cell. Biol., 21, 4856-4867.
Organisms: Homo sapiens
Natural substrates and products: transcription factor AP-2alpha + H2O -> ? (AP-2alpha is cleaved is at Asp19 of the sequence DRHD19 by caspase-6 before DNA framentation during TNF-alpha-induced apoptosis)
Substrates and products: transcription factor AP-2alpha + H2O -> ? (cleaves at Asp19 of the sequence DRHD19)

Nyormoi, O.; Wang, Z.; Bar-Eli, M. Sequence-based discovery of a synthetic peptide inhibitor of caspase 6 (2003), Apoptosis, 8, 371-376.
Organisms: Homo sapiens
Natural substrates and products: transcription factor AP-2alpha + H2O -> ? (activates caspase-6 which in turn cleaves transcription factor AP2alpha)
Activators (+): Tumor necrosis factor alpha (activates caspase-6 which in turn cleaves transcription factor AP2alpha)
Inhibitors (-): benzyloxycarbonyl-DRHD-fluoromethylketone; benzyloxycarbonyl-VAD-fluoromethylketone; benzyloxycarbonyl-VEID-fluoromethylketone
Source tissue: breast cancer cell

Hill, J.; Duckworth, M.; Murdock, P.; Rennie, G.; Sabido-David, C.; Ames, R.S.; Szekeres, P.; Wilson, S.; Bergsma, D.J.; Gloger, I.S.; Levy, D.S.; Chambers, J.K.; Muir, A.I. Molecular cloning and functional characterization of MCH2, a novel human MCH receptor (2001), J. Biol. Chem., 276, 20125-20129.
Organisms: Homo sapiens

Talanian, R.V.; Quinlan, C.; Trautz, S.; Hackett, M.C.; Mankovich, J.A.; Banach, D.; Ghayur, T.; Brady, K.D.; Wong, W.W. Substrate specificities of caspase family proteases (1997), J. Biol. Chem., 272, 9677-9682.
Organisms: Homo sapiens
Substrates and products: acetyl-DEVD-4-nitroanilide + H2O -> acetyl-DEVD + 4-nitroaniline; acetyl-DQMD-4-nitroanilide + H2O -> acetyl-DQMD + 4-nitroaniline; acetyl-LEVD-4-nitroanilide + H2O -> acetyl-LEVD + 4-nitroaniline; acetyl-VDQQD-4-nitroanilide + H2O -> acetyl-VDQQD + 4-nitroaniline; acetyl-VEID-4-nitroanilide + H2O -> acetyl-VEID + 4-nitroaniline; acetyl-VQVD-4-nitroanilide + H2O -> acetyl-VQVD + 4-nitroaniline; acetyl-YEVD-4-nitroanilide + H2O -> acetyl-YEVD + 4-nitroaniline
KM: 0.03 mM for acetyl-VEID-4-nitroanilide (pH 7.5, 30°C); 0.16 mM for acetyl-LEVD-4-nitroanilide (pH 7.5, 30°C); 0.18 mM for acetyl-DEVD-4-nitroanilide (pH 7.5, 30°C); 0.58 mM for acetyl-VQVD-4-nitroanilide (pH 7.5, 30°C); 1.2 mM for acetyl-YEVD-4-nitroanilide (pH 7.5, 30°C); 1.3 mM for acetyl-DQMD-4-nitroanilide (pH 7.5, 30°C); 7 mM for acetyl-VDQQD-4-nitroanilide (pH 7.5, 30°C)

Samejima, K.; Svigen, P.A.; Basi, G.S.; Kottke, T.; Mesner, P.W.; Stewart, L.; Durrieu, F.; Poirier, G.G.; Alnemri, E.S.; Champoux, J.J.; Kaufmann, S.H.; Earnshaw, W.C. caspase-mediated cleavage of DNA topoisomerase I at unconventional sites during apoptosis (1999), J. Biol. Chem., 274, 4335-4340.
Organisms: Homo sapiens
Substrates and products: topoisomerase I + H2O cleavage at PEDD123-/-G and EEED170-/-G; products: (not stated)

Hirata, H.; Takahashi, A.; Kobayashi, S.; Yonehara, S.; Sawai, H.; Okazaki, T.; Yamamoto, K.; Sasada, M. Caspases are activated in a branched protease cascade and control didtinct downstream processes in fas-induced apoptosis (1998), J. Exp. Med., 187, 587-600.
Organisms: Homo sapiens
Natural substrates and products: the enzyme has a major role in nuclear apoptosis; pro-caspase-6 + H2O -> ? (caspase-8 activates caspase-3, and caspase-3 in turn activates caspase-6. Caspase 3 has a major role in nuclear apoptosis)
Substrates and products: nuclear mitotic apparatus protein + H2O -> ? (cleavage at sites distict from caspase-3)
Inhibitors (-): acetyl-Val-Ile-Asp-aldehyde
Source tissue: JURKAT cell (fas-stimulated)

Guo, H.; Albrecht, S.; Bourdeau, M.; Petzke, T.; Bergeron, C.; LeBlanc, A.C. Active caspase-6 and caspase-6-cleaved tau in neuropil threads, neuritic plaques, and neurofibrillary tangles of Alzheimer's disease (2004), Am. J. Pathol., 165, 523-531.
Organisms: Homo sapiens
Substrates and products: Tau + H2O -> ? (cleavage of the microtubule-stabilizing protein by Csp-6)
Localisation: active Csp-6 is not present in the nuclei of Alzheimer´s disease neurons
Source tissue: brain; present in neurophil threads and neuritic plaques, not in the cerebellum; temporal and frontal cortex; neurofibrillary tangle
Cloning: inserted into the pIVEX vector
Application: medicine (caspase-6 is active early in the pathogenesis of Alzheimer´s disease, the enzyme is strongly implicated in human neuronal degeneration and apoptosis, its inhibition may be an efficient treatment)
Names used: Csp-6

Kang, B.H.; Ko, E.; Kwon, O.K.; Choi, K.Y. The structure of procaspase 6 is similar to that of active mature caspase 6 (2002), Biochem. J., 364, 629-634.
Organisms: Homo sapiens
Variants: D316A (to prevent autocatalytic processing of the specific site of procaspase 6, Asp316 of rCaspase 6 is replaced with Ala); W175F (reduced autocatalytic processing activity)
Subunits: dimer (procaspase 6, SDS-PAGE, chemical cross-linking and gel filtration, nearly identical CD spectra of rCaspase 6 and D316A caspase 6, indicating that overal structures of both precursor and mature forms of caspase 6 should be almost indistinguishable)
Cloning: expression in Escherichia coli
Purification: purified to homogeneity
Names used: caspase 6

Guo, H.; Petrin, D.; Zhang, Y.; Bergeron, C.; Goodyer, C.G.; LeBlanc, A.C. Caspase-1 activation of caspase-6 in human apoptotic neurons (2006), Cell Death Differ., 13, 285-292.
Organisms: Homo sapiens
Substrates and products: N-acetyl-Val-Glu-Ile-Asp-7-amido-4-trifluoromethylcoumarin + H2O -> N-acetyl-Val-Glu-Ile-Asp + 7-amino-4-trifluoromethylcoumarin
Activators (+): caspase-1 (caspase-1 activates caspase-6 in vitro)
Inhibitors (-): BOC-Asp(OMe)-fluoromethyl ketone (for general caspase inhibition); Z-IETD-fluoromethylketone (for Csp-6- and caspase-8-like inhibition); Z-VEID-fluoromethylketone (for Csp-6-like inhibition)
Source tissue: neuronal cell line (human primary neuronal culture)
pH optimum: 7.4
Application: molecular biology (the results show that caspase-1 is an upstream positive regulator of caspase-6-mediated cell death in primary human neurons)
Names used: caspase-6; Csp-6

Loegering, D.A.; Ruchaud, S.; Earnshaw, W.C.; Kaufmann, S.H. Evaluation of the role of caspase-6 in anticancer drug-induced apoptosis (2006), Cell Death Differ., 13, 346-347.
Organisms: Gallus gallus, Homo sapiens
Substrates and products: lamin A + H2O -> ? (apoptotic cleavage) [Homo sapiens]
Localisation: nucleus [Homo sapiens]
Source tissue: lymphoma cell (parental and caspase-6-DT40 chicken lymphoma cells) [Gallus gallus]; prostate cancer cell [Homo sapiens]; T-cell leukemia cell [Homo sapiens]
Application: medicine (the loss of caspase-6 does not appear to impair the ability of any anticancer agents to induce apoptosis) [Gallus gallus]

Schmeck, B.; Gross, R.; N'Guessan, P.D.; Hocke, A.C.; Hammerschmidt, S.; Mitchell, T.J.; Rosseau, S.; Suttorp, N.; Hippenstiel, S. Streptococcus pneumoniae-induced caspase 6-dependent apoptosis in lung epithelium (2004), Infect. Immun., 72, 4940-4947.
Organisms: Homo sapiens
Substrates and products: Val-Glu-Ile-Asp 4-nitroanilide + H2O -> ?
Inhibitors (-): Z-Val-Ala-Asp-fluoromethylketone (inhibitor of caspases); ZVEID (specific caspase 6 inhibitor)
Source tissue: alveolar cell (A549 cell line infected by unencapsulated Streptococcus pneumoniae type 2 strain R6x and capsulated Streptococcus pneumoniae strain D39 and the pneumolysin-deficient R6xply mutant); bronchial epithelial cell line (BEAS-2B cell line infected by unencapsulated Streptococcus pneumoniae type 2 strain R6x); lung epithelium
Application: medicine (Streptococcus pneumoniae induces apoptosis of human alveolar and bronchial epithelial cells, programmed cell death is excecuted by caspase 6, and can be blocked by overexpression of Bcl2)
Names used: caspase 6

Foley, J.D.; Rosenbaum, H.; Griep, A.E. Temporal regulation of VEID-7-amino-4-trifluoromethylcoumarin cleavage activity and caspase-6 correlates with organelle loss during lens development (2004), J. Biol. Chem., 279, 32142-32150.
Organisms: Homo sapiens, Mus musculus, Rattus norvegicus
Protein: neonatal FVB/n cell line and alphaAE7 transgenic mice line 75a (as a source of apoptotic lens cells) [Mus musculus]; E15.5-18.5 embryos from Sprague-Dawley rats [Rattus norvegicus]
Substrates and products: IETD-7-amido-4-trifluoromethylcoumarin + H2O -> IETD + 7-amino-4-trifluoromethylcoumarin [Mus musculus, Homo sapiens]; IETD-7-amido-4-trifluoromethylcoumarin + H2O -> IETD + 7-amino-4-trifluoromethylcoumarin (very low cleavage activity) [Rattus norvegicus]; VEID-7-amido-4-trifluoromethylcoumarin + H2O -> VEID + 7-amino-4-trifluoromethylcoumarin [Rattus norvegicus]; VEID-7-amido-4-trifluoromethylcoumarin + H2O -> VEID + 7-amino-4-trifluoromethylcoumarin (preferred substrate for caspase-6) [Mus musculus, Homo sapiens]
Inhibitors (-): 4-hydroxy-5-iodo-3-nitrophenylacetyl-Leu-Leu-Leu-vinylsulfone [Homo sapiens]; beta-lactone [Homo sapiens]; epoxomicin [Homo sapiens]; IETD-CHO (caspase-6 in lens extracts from neonatal mice partially inhibited by 0.0005 mM) [Mus musculus]; lactacystin [Homo sapiens]; VEID-CHO (caspase-6 in lens extracts from neonatal mice efficiently inhibited by 0.0005 mM) [Mus musculus]
Specific activity: VEID-7-amido-4-trifluoromethylcoumarin cleavage acitivity overall increases by 6.1fold between E15.5 and E18.5 rat embryos [Rattus norvegicus]
Localisation: nucleus [Rattus norvegicus]
Source tissue: fiber (primary fiber cells) [Rattus norvegicus]; lens [Mus musculus, Rattus norvegicus]; leukemia cell (THP-1 human monocytic cell culture) [Homo sapiens]
Application: medicine (difference between normal fiber cell differentation and apoptosis and the capacity of the lens to differentially regulate these two processes) [Mus musculus, Rattus norvegicus]

Kalinin, A.E.; Kalinin, A.E.; Aho, M.; Uitto, J.; Aho, S. Breaking the connection: caspase 6 disconnects intermediate filament-binding domain of periplakin from its actin-binding N-terminal region (2005), J. Invest. Dermatol., 124, 46-55.
Organisms: Homo sapiens
Substrates and products: periplakin + H2O -> ? (caspase 6 cleaves periplakin at an unconventional recognition site, amino acid sequence TVAD)
Inhibitors (-): Z-Val-Ala-Asp-fluoromethylketone; ZVEID-fmk (caspase 6-specific inhibitor, reduces apoptosis and prevents periplakin cleavage in adherent cells, although it does not completely prevent cells from detaching)
Cloning: cloned into pET-23 bacterial expression vector; expression in MDCK cells
Names used: caspase 6

Horowitz, P.M.; Patterson, K.R.; Guillozet-Bongaarts, A.L.; Reynolds, M.R.; Carroll, C.A.; Weintraub, S.T.; Bennett, D.A.; Cryns, V.L.; Berry, R.W.; Binder, L.I. Early N-terminal changes and caspase-6 cleavage of tau in Alzheimer's disease (2004), J. Neurosci., 24, 7895-7902.
Organisms: Homo sapiens
Substrates and products: Tau + H2O -> ? (microtubule-associated protein, caspase-6 cleaves the N-terminus at D13 of tau in vitro)
Source tissue: brain
Application: medicine (role for caspase-6 and N-terminal truncation of tau during neurovibrillary tangle evolution and the progression of Alzheimer´s disease)

Narkilahti, S.; Pitkanen, A. Caspase 6 expression in the rat hippocampus during epileptogenesis and epilepsy (2005), Neuroscience, 131, 887-897.
Organisms: Rattus norvegicus
Protein: male Sprague-Dawley or Han-Wistar rats
Substrates and products: Ac-VEID-7-amido-4-methylcoumarin + H2O -> Ac-VEID + 7-amino-4-methylcoumarin
Source tissue: dentate gyrus (in the inner molecular layer); hippocampal pyramidal layer (CA1 and CA3a region); neuron (hilar neurons, in the somata and in dendrites)
Molecular weight: 24000 Da (Western blot analysis, processed large subunit and the attached prodomain of caspase 6)
Application: medicine (caspase 6 expression remains elevated long after the occurrence of acute cell death during epileptogenesis and epilepsy, indicating that the enzyme has functions other than execution of programmed cell death in epileptogenic hippocampus)
Names used: caspase 6

Suzuki, A.; Kusakai, G.; Kishimoto, A.; Shimojo, Y.; Miyamoto, S.; Ogura, T.; Ochiai, A.; Esumi, H. Regulation of caspase-6 and FLIP by the AMPK family member ARK5 (2004), Oncogene, 23, 7067-7075.
Organisms: Homo sapiens
Substrates and products: cFLIP + H2O -> ?
Inhibitors (-): Z-Val-Ala-Asp-fluoromethylketone
Source tissue: colorectal cancer cell line
Variants: S257A (mutant caspase-6, not phosphorylated in the presence of active AMPK-related kinase 5)
Application: medicine (caspase-6 is phosphorylated by AMP-activated protein kinase related kinase 5 at Ser257 in colorectal cancer cells, leading to inactivation of caspase-6 and resulting in resistance to cell death via cFLIPs protection and leading to resistance to the FAS ligand/Fas system)

MacLachlan, T.K.; El-Deiry, W.S. Apoptotic threshold is lowered by p53 transactivation of caspase-6 (2002), Proc. Natl. Acad. Sci. USA, 99, 9492-9497.
Organisms: Homo sapiens
Substrates and products: lamin A + H2O -> ?
Activators (+): adriamycin (increases caspase-6 mRNA levels in HCT116 p53+ and neo cells but not in E6 cells); etoposide (mild induction of the enzyme in HCT116 p53+ cells); P53
Inhibitors (-): DMSO; VEID-FMK
Source tissue: DLD-1 cell; HCT-116 cell; p53 up-regulates caspase -6mRNA in H460, H460-neo, H460-E6, HCT16-neo, HCT16-E6, HCT16-P53-, SKBR3, U2OS, M3, HCC1937 and SW13 cell lines, MCF7 cells fail to show induction of caspase 6-mRNA; SW-480 cell
Application: medicine (caspase-6 is upregulated in response to p53 overexpression, induction of caspase-6 expression lowers the cell death threshold in response to apoptotic signals that activate caspase-6, potential mechanism of lowering the death threshold, which could be important for chemosensitization)

Lee, S.C.; Chan, J.; Clement, M.V.; Pervaiz, S. Functional proteomics of resveratrol-induced colon cancer cell apoptosis: caspase-6-mediated cleavage of lamin A is a major signaling loop (2006), Proteomics, 6, 2386-2394.
Organisms: Homo sapiens
Substrates and products: lamin A + H2O -> ?; VEID-7-amido-4-trifluoromethylcoumarin + H2O -> VEID + 7-amino-4-trifluoromethylcoumarin
Activators (+): resveratrol (induces caspase-6-dependent cleavage of lamin A)
Inhibitors (-): siRNA (silencing of caspase-6 expression); Z-Val-Ala-Asp-fluoromethylketone; Z-VEID-fmk
Source tissue: HCT-116 cell (variants p53+, p53-, Bax+, Bax-)
Application: medicine (critical role of caspase-6 and its cleavage of lamin A in apoptotic signaling triggered by resveratrol in the colon carcinoma cells)

Torres, F.; Quintana, J.; Diaz, J.G.; Carmona, A.J.; Estevez, F. Trifolin acetate-induced cell death in human leukemia cells is dependent on caspase-6 and activates the MAPK pathway (2008), Apoptosis, 13, 716-728.
Organisms: Homo sapiens
Inhibitors (-): benzyloxycarbonyl-Val-Glu(OMe)-Ile-Asp(OMe)-fluoromethyl ketone (caspase-6-selective inhibitor)
Source tissue: leukemia cell line (HL-60 and U937 cells are used)
Application: molecular biology (it is shown that trifolin acetate-induced cell death in human leukemia cells is dependent on caspase-6)
Names used: caspase-6

Garner, E.; Martinon, F.; Tschopp, J.; Beard, P.; Raj, K. Cells with defective p53-p21-pRb pathway are susceptible to apoptosis induced by p84N5 via caspase-6 (2007), Cancer Res., 67, 7631-7637.
Organisms: Homo sapiens
Source tissue: osteosarcoma cell line (Saos-2 and U2OS)
Variants: a flag-tagged dominant-negative caspase-6 point mutant is expressed in Saos-2 cells
Application: molecular biology (it is shown that caspase-6 is the major caspase responsible for the death of cells infected with Adeno-associated virus (AAV) infection)
Names used: caspase-6

Takle, H.; McLeod, A.; Andersen, O. Cloning and characterization of the executioner caspases 3, 6, 7 and Hsp70 in hyperthermic Atlantic salmon (Salmo salar) embryos (2006), Comp. Biochem. Physiol. B, 144B, 188-198.
Organisms: Salmo salar
Protein: Q4ZHU8, Q4ZHV1 (Q4ZHU8: the salmon genome contains two genetically distinct variants of both salmon caspase-3 and caspase-6 that are likely the result of two independent chromosome or genome duplications; Q4ZHV1: the salmon genome contains two genetically distinct variants of both salmon caspase-3 and caspase-6 that are likely the result of two independent chromosome or genome duplications)
Source tissue: whole mount in situ hybridisation of the salmon embryo shows expression in multiple tissues, cardiac expression is only shown in heat stressed embryos
Application: molecular biology (heat sensitive expression of caspase-6 in the embryonic heart is of interest since cardiac malformations are an emergent problem in salmon aquaculture)
Names used: caspase-6A; caspase-6B

Blazquez, S.; Sirvent, J.J.; Olona, M.; Aguilar, C.; Pelegri, A.; Garcia, J.F.; Palacios, J. Caspase-3 and caspase-6 in ductal breast carcinoma: a descriptive study (2006), Histol. Histopathol., 21, 1321-1329.
Organisms: Homo sapiens
Localisation: cytoplasm (caspase shows predominant cytoplasmic with some nuclear staining)
Source tissue: breast cancer cell (invasive operable pT1 and pT2 ductal breast carcinoma are analysed of 210 patients: caspase-6 is overexpressed in 52.9%)
Application: medicine (compared to caspase-3 there is a siginificant correlation between caspase-6 protein and necrosis and proliferation index of the analysed tumors)
Names used: caspase-6

Nassiri, M.; Woolery-Lloyd, H.; Ramos, S.; Jacob, S.E.; Gugic, D.; Viciana, A.; Romanelli, P.; Elgart, G.; Berman, B.; Vincek, V. Gene expression profiling reveals alteration of caspase 6 and 14 transcripts in normal skin of keloid-prone patients (2009), Arch. Dermatol. Res., 301, 183-188.
Organisms: Homo sapiens
Protein: gene CASP6
Natural substrates and products: caspase 6, an apoptosis-related cysteine peptidase, is upregulated in the skin of keloid prone patients. Caspase-6 plays a crucial role during apoptosis; periplakin + H2O -> ? (caspase 6 has a specific epidermal target which is periplakin)
Source tissue: fibroblast (keloid fioblasts show a decreased expression of apoptosis-related genes compared to scars); keratinocyte; skin
Cloning: caspase-6 expression analysis

Klaiman, G.; Champagne, N.; Leblanc, A.C. Self-activation of Caspase-6 in vitro and in vivo: Caspase-6 activation does not induce cell death in HEK293T cells (2009), Biochim. Biophys. Acta, 1793, 592-601.
Organisms: Homo sapiens
Natural substrates and products: caspase-6 is a short pro-domain caspase that is activated early in Alzheimer disease, its activation does not induce apoptosis in HEK-293T cells, overview
Activators (+): caspase-6 can be entirely self-activated through self-processing, the prodomain of Casp6 entirely prevents self-processing and activation in vivo but not in vitro, removal of the pro-domain promotes Casp6 activation
Inhibitors (-): because the mutant pro-Casp6C163A is not cleaved in serum-deprived conditions and is a dominant negative inhibitor of Casp6 activation
Source tissue: HEK-293T cell
Post-translational modification: proteolytic modification (caspase-6 activates itself through self-processing, processing at either intersubunit linker sites D23, D179 and D193, the prodomain of Casp6 entirely prevents self-processing and activation in vivo but not in vitro, removal of the pro-domain promotes Casp6 activation. Processing of caspase-6 mutants by recombinant caspase-3, overview)
Variants: D163A (site-directed mutagenesis, uncleavable and catalytically inactive mutant of pro-caspase-6); D179A (site-directed mutagenesis, the mutant of pro-caspase-6 is altered in one cleavage site residue, and is about half as catalytically active as the wild-type enzyme); D179A/D193A (site-directed mutagenesis, the mutant of pro-caspase-6 is altered in two cleavage site residues, and is catalytically inactive); D193A (site-directed mutagenesis, uncleavable and catalytically inactive mutant of pro-caspase-6); D23A (site-directed mutagenesis, the mutant of pro-caspase-6 is altered in one cleavage site residue, but is still catalytically active similar to the wild-type enzyme); D23A/D179A (site-directed mutagenesis, the mutant of pro-caspase-6 is altered in two cleavage site residues, and is only slightly to not catalytically active); D23A/D179A/D193A (site-directed mutagenesis, the triple mutant of pro-caspase-6 is altered in three cleavage site residues becoming uncleavable for activation and thus is catalytically inactive or very poorly active); D23A/D193A (site-directed mutagenesis, the mutant of pro-caspase-6 is altered in two cleavage site residues, and is catalytically inactive)
pH optimum: 7.2 (assay at)
Temperature optimum: 37 °C (assay at)
Cloning: Casp6 genetic organization, expression of His-tagged wild-type and mutant pro-caspase-6 in Escherichia coli and in HEK-293T cells
Names used: Casp6

Chan, J.Y.; Phoo, M.S.; Clement, M.V.; Pervaiz, S.; Lee, S.C. Resveratrol displays converse dose-related effects on 5-fluorouracil-evoked colon cancer cell apoptosis: the roles of caspase-6 and p53 (2008), Cancer Biol. Ther., 7, 1305-1312.
Organisms: Homo sapiens
Natural substrates and products: resveratrol-mediated activation of caspase-6 leads to apoptosis in HCT-116 colon cancer cells involving also p53, overview
Substrates and products: VEID-7-amido-4-trifluoromethylcoumarin + H2O -> VEID + 7-amino-4-trifluoromethylcoumarin
Activators (+): resveratrol (activates caspase-6, and interacts in a synergistic manner with 5-fluorouracil. In p53-deficient cells it activates 5-fluorouracil-induced apoptosis and caspase-6 activity at low and high doses, while in P53 containing cells, it inhibits the activations at low concentrations, overview)
Source tissue: colonic cancer cell line; HCT-116 cell
Post-translational modification: proteolytic modification (caspase-6 is activated by cleavage)
Temperature optimum: 37 °C (assay at)

Chen, G.G.; Chan, U.P.; Bai, L.C.; Fung, K.Y.; Tessier, A.; To, A.K.; Merchant, J.L.; Lai, P.B. ZBP-89 reduces the cell death threshold in hepatocellular carcinoma cells by increasing caspase-6 and S phase cell cycle arrest (2009), Cancer Lett., 283, 52-58.
Organisms: Homo sapiens
Natural substrates and products: ZBP-89, a Kruppel-type, zinc finger transcription factor, induces caspase-6 activation leading to inhibition of cell death in hepatoccellular carcinoma cells, inhibition of caspase-6 abolishes the effect of ZBP-89
Activators (+): ZBP-89, a Kruppel-type, zinc finger transcription factor, induces caspase-6 activation leading to inhibition of cell death in hepatoccellular carcinoma cells, inhibition of caspase-6 abolishes the effect of ZBP-89
Source tissue: HEP-3B cell; Hep-G2 cell; hepatoma cell; Huh-7 cell; PLC-PRF-5 cell; SK-HEP-1 cell